Organism: Pseudomonas aeruginosa PAO1
Location: Cytoplasmic Membrane
General function: protein secretion by the type VI secretion system, protein secretion by the type VI secretion system, pathogenesis, pathogenesis
Specific function: toxin-antitoxin pair type II binding, NAD(P)+ nucleosidase activity

Gene Ontology:
Function: toxin-antitoxin pair type II binding; NAD(P)+ nucleosidase activity
Process: protein secretion by the type VI secretion system; protein secretion by the type VI secretion system; pathogenesis; pathogenesis

Protein: Tse6 (tse6, PA0093)